Tgfbr3
Organism: Mus musculus
Protein name: Transforming growth factor beta receptor type 3

Ligands in cell-cell communication lists:
- Tgfb1 (Transforming growth factor beta-1 proprotein): listed by Baccin 2020, Cain 2020, CellTalkDB, ConnectomeDB2025, Ding 2016, LIANA mouse consensus, NicheNet v1, Skelly 2018, Yuzwa 2016; inferred from the human pair; Cytokine; secreted ligand; curators' verdict: correct; PMID 7935686, 1657406, 11382746, 19842711
- Tgfb2 (Transforming growth factor beta-2 proprotein): listed by Baccin 2020, Cain 2020, CellTalkDB, ConnectomeDB2025, Ding 2016, LIANA mouse consensus, NicheNet v1, Skelly 2018, Yuzwa 2016; inferred from the human pair; Cytokine; secreted ligand; curators' verdict: correct; PMID 12809600, 19842711, 11157750
- Tgfb3 (Transforming growth factor beta-3 proprotein): listed by Baccin 2020, Cain 2020, CellTalkDB, ConnectomeDB2025, Ding 2016, LIANA mouse consensus, NicheNet v1, Skelly 2018; inferred from the human pair; Cytokine; secreted ligand; curators' verdict: correct; PMID 30158983, 19842711, 11382746
- Inha (Inhibin alpha chain): listed by Baccin 2020, Cain 2020, ConnectomeDB2025, LIANA mouse consensus, NicheNet v1, Skelly 2018, Yuzwa 2016; inferred from the human pair; Cytokine; secreted ligand; curators' verdict: not expressed; PMID 12493742
- Inhba (Inhibin beta A chain): listed by Baccin 2020, Cain 2020, CellTalkDB, ConnectomeDB2025, LIANA mouse consensus, NicheNet v1, Skelly 2018; inferred from the human pair; predicted; Cytokine; secreted ligand; curators' verdict: correct; PMID 10746731
- Fgf1 (Fibroblast growth factor 1): listed by LIANA mouse consensus, NicheNet v1; predicted
- Bmp2 (Bone morphogenetic protein 2): listed by CellTalkDB; PMID 22237159
- Fgf2 (Fibroblast growth factor 2): listed by ConnectomeDB2025; inferred from the human pair; PMID 24216509
- Inhbb (Inhibin beta B chain): listed by ConnectomeDB2025; inferred from the human pair; PMID 10746731